Candidate Homo sapiens genes, from OCR of the figure and alias matching: PTEN, MTOR, FOXP3

Caption: The mechanism by which Bifidobacterium infantis mediates the PD-1/PD-L1 pathway by inhibiting Foxp3 expression.
Paper: Bifidobacterium infantis Promotes Foxp3 Expression in Colon Cells via PD-L1-Mediated Inhibition of the PI3K-Akt-mTOR Signaling Pathway. Linyan Zhou, et al. Front Immunol. 2022;13:871705. PMC9289111, F6
Pathway figure: Bifidobacterium infantis Promotes Foxp3 Expression in Colon Cells via PD-L1-Mediated Inhibition of the PI3K-Akt-mTOR Signaling Pathway
